UxaR regulon
Thermotoga neapolitana DSM 4359, RegPrecise 3

Biological process: Galacturonate utilization; Pectin utilization
Regulator family: GntR/Others
Regulator locus tag: CTN_0233
Regulog: UxaR - Thermotogales
Regulator type: Transcription factor
Regulation mode: repressor
Size: 13 genes in 3 operons
Method: comparative genomics reconstruction; positions are relative to the first gene's start codon

Regulated operons:
- uxaP-uxaQ-uxaM-gnd-uxaR-uxaE-uxuB2-gntE-gntK. Site: TAAAACATCACATATCT at -33 (score 6.4). Genes: uxaP (CTN_0237): Predicted galacturonate TRAP transporter, substrate binding subunit; uxaQ (CTN_0236): Predicted galacturonate TRAP transporter, small permease subunit; uxaM (CTN_0235): Predicted galacturonate TRAP transporter, large permease subunit; gnd (CTN_0234): 6-phosphogluconate dehydrogenase, decarboxylating (EC 1.1.1.44); uxaR (CTN_0233): Regulator of pectin and galacturonate utilization, GntR family; uxaE (CTN_0232): D-tagaturonate epimerase; uxuB2 (CTN_0231): D-mannonate dehydrogenase (EC 1.1.1.57), NADPH-dependent; gntE (CTN_0230): novel D-mannonate-D-gluconate epimerase; gntK (CTN_0229): Gluconokinase (EC 2.7.1.12).
- uxaX-uxaY-uxaZ. Site: TGAAATATCACACATCT at 16 (score 6.3). Genes: uxaX (CTN_0240): Predicted sugar ABC transporter, substrate binding protein; uxaY (CTN_0239): Predicted sugar ABC transporter, permease protein; uxaZ (CTN_0238): Predicted sugar ABC transporter, ATP-binding protein.
- kdgA. Site: TTAAACATCAAATATCA at -384 (score 6.2). Genes: kdgA (CTN_0627): 2-dehydro-3-deoxyphosphogluconate aldolase.
